Automatic matches of the figure's words to Homo sapiens gene names (unchecked): CYLD, TRAF2, CAP2, COP1, FADD, TRADD, MLKL

Caption: Distinct molecular and morphologic features of apoptotic, necroptotic, and necrotic cell death. (A) Molecular pathways of cell death in PLCs. The binding of TNF‐α and TNFR1 recruits TRADD, TRAF2, RIPK1, cIAP1/2, and LUBAC and forms the complex I leading to the activation of the NF‐κB signaling and a prosurvival pathway. Following the dissociation from TNFR1, complex I is transformed into complex IIa, which includes TRADD, FADD, FLIPs, and procaspase 8, and contributes to the activation of caspase 8 and subsequent RIPK1‐independent apoptosis. Hyperactivation of cylindromatosis (CYLD) deubiquitinates RIPK1 and thus destabilizes complex I and promotes the formation of complex IIb, which is involved in RIPK1‐dependent apoptosis. Complex IIb consists of RIPK1, RIPK3, FADD, FLIPs, and caspase 8, and it can be promoted by inhibition of NEMO, cIAPs, or TAK1. Nevertheless, once caspase 8 is inhibited, RIPK3 is activated to interact with RIPK1 and binds to MLKL, forming the complex IIc (necrosome) by which necroptosis is promoted. RIPK3 phosphorylates MLKL in the complex IIc and thereby triggers oligomerization of MLKL, driving the permeabilization step. Nonprogrammed cell death by necrosis is characterized by mitochondrial impairment with resulting ATP depletion and triggering of the ROS‐JNK loop. After the cell membrane ruptures in necrotic or necroptotic cells, intracellular DAMPs are released and act as activators and amplifiers of necroinflammation. Conversely, release of a lower amount of DAMPs from apoptotic cells leads to much milder necroinflammation. (B) Summary of hallmark events and characteristics of cell survival and cell death by apoptosis, necroptosis, or necrosis.
Paper: Necroptotic Cell Death in Liver Transplantation and Underlying Diseases: Mechanisms and Clinical Perspective. Shaojun Shi, et al. Liver Transpl. 2019 Jul;25(7):1091-1104. PMC6617733, F1
Pathway figure: Distinct molecular and morphologic features of apoptotic, necroptotic, and necrotic cell death
